Model for negative regulation of Wnt signaling pathway by corepressors  SMRT and NCoR
Silencing Mediator for Retinoid and Thyroid Hormone Receptor and Nuclear  Receptor Corepressor Attenuate Transcriptional Activation by the  β-Catenin-TCF4  Complex. Liang-Nian Song, et al. J Biol Chem. 2008 Sep 19;283(38):25988-25999. PMC2533793, FIGURE 10

Model for negative regulation of Wnt signaling pathway by corepressors SMRT and NCoR. In cells with a low level of corepressors SMRT and NCoR or aberrant cytoplasmic localization (left), Wnt signals enable the accumulation of β-catenin in the nucleus, where it binds to TCF4, displaces the corepressor complexes containing HDACs, and enhances transcriptional activation of Wnt-responsive target genes by recruiting additional coactivators, such as the histone acetylase CBP/p300. In cells with high level of SMRT and NCoR (right), SMRT and NCoR can form complexes with both β-catenin and TCF4. In response to Wnt signals, TCF4 and β-catenin can still be recruited to the promoter region of Wnt signaling target genes. However, SMRT and NCoR are also indirectly recruited by both β-catenin and TCF4 to the same binding sites. Because SMRT and NCoR can associate with HDACs and form a corepressor complex with additional proteins, the transcriptional activity of Wnt signaling target genes is inhibited.

Automatic matches of the figure's words to Homo sapiens gene names (unchecked): CTNNB1, TCF4, HDAC3
